Relations of Homo sapiens HMGB1 in PhosphoSitePlus, through Pathway Commons

HMGB1 has its phosphorylation controlled by PRKCZ [PMID 19276368, 19506549, 21712546, 22673903, 22750245, 23312004 and 5 more].